DTTP biosynthesis in Acidianus bottle-shaped virus (isolate Italy/Pozzuoli) (ABV)

Class: Pyrimidine metabolism

Member: Putative thymidylate kinase, gene ORF156, UniProt A4ZU96, EC 2.7.4.9
  dTMP + ATP = dTDP + ADP [RHEA:13517]
